TNNI1 (troponin I type 1 (skeletal, slow))
Signalling relations curated in SPIKE. Organism: Homo sapiens.

Interacts with: CCDC85B (Y2H) [PMID 16189514]